Reaction catalysed:
- alizarin + UDP-alpha-D-glucose = 1-hydroxy-2-(beta-D-glucosyloxy)-9,10-anthraquinone + UDP + H(+)
Rhea reactions: alizarin + UDP-alpha-D-glucose = 1-hydroxy-2-(beta-D-glucosyloxy)-9,10-anthraquinone + UDP + H(+) (RHEA:20677)

This is EC 2.4.1.103, alizarin 2-beta-glucosyltransferase.
Class: Transferases (EC 2.-.-.-) > Glycosyltransferases (EC 2.4.-.-) > Hexosyltransferases (EC 2.4.1.-)
Comments:
- Acts on other hydroxy- and dihydroxy-derivatives of 9,10-anthraquinone.
